charged multivesicular body protein 5
KEGG ortholog K12198
Symbol: CHMP5, VPS60

Pathways
  Endocytosis (map04144)
  Necroptosis (map04217)

Functional classification
  KEGG Orthology (KO) > Brite Hierarchies > Protein families: genetic information processing > Membrane trafficking
  Membrane trafficking > Endosome - Lysosome transport > Endosomal sorting complexes required for transport (ESCRT) > ESCRT-III complex

Genes in model organisms
  Homo sapiens (human): CHMP5
  Mus musculus (house mouse): Chmp5
  Drosophila melanogaster (fruit fly): Vps60
  Caenorhabditis elegans (nematode): vps-60
  Saccharomyces cerevisiae (budding yeast): VPS60
  Arabidopsis thaliana (thale cress): VPS60.1, VPS60.2
  Rattus norvegicus (rat): Chmp5
  Danio rerio (zebrafish): chmp5b, chmp5a
  Schizosaccharomyces pombe (fission yeast): vps60
  Oryza sativa japonica (Japanese rice): 4337536, 9266052

References
  Shiflett SL et al. Characterization of Vta1p, a class E Vps protein in Saccharomyces cerevisiae. J Biol Chem 279:10982-90 (2004) doi:10.1074/jbc.M312669200
  Shim JH et al. CHMP5 is essential for late endosome function and down-regulation of receptor signaling during mouse embryogenesis. J Cell Biol 172:1045-56 (2006) doi:10.1083/jcb.200509041
